Bright Disease
Organism: Homo sapiens
Source: DisGeNet, disease

Members (28):
- ADM, AGT, ALB, CCL1, CCL2, CCL3, CCL4, CCL5, CCL7, CFD, CXCL8, CXCR3, DES, ESR1, IFNG, IL10, IL18, IL1B, IL2, IL2RA, IL6, JUND, NGF, NPHS1, POMC, PPARG, TNF, WT1